RHEA:80095: 2,4,6-trinitrotoluene + 2 NADH + 2 H(+) = 4-hydroxylamino-2,6-dinitrotoluene + 2 NAD(+) + H2O

Left side:
- 2,4,6-trinitrotoluene: CHEBI:46053; formula C7H5N3O6, charge 0; SMILES Cc1c([N+](=O)[O-])cc([N+](=O)[O-])cc1[N+](=O)[O-]
- 2 x NADH [NADH(2−)]: CHEBI:57945; formula C21H27N7O14P2, charge -2; SMILES NC(=O)C1=CN([C@@H]2O[C@H](COP(=O)([O-])OP(=O)([O-])OC[C@H]3O[C@@H](n4cnc5c(N)ncnc54)[C@H](O)[C@@H]3O)[C@@H](O)[C@H]2O)C=CC1
- 2 x H(+) [hydron]: CHEBI:15378; formula H, charge 1; SMILES [H+]
Right side:
- 4-hydroxylamino-2,6-dinitrotoluene: CHEBI:20408; formula C7H7N3O5, charge 0; SMILES Cc1c([N+](=O)[O-])cc(NO)cc1[N+](=O)[O-]
- H2O [water]: CHEBI:15377; formula H2O, charge 0; SMILES O
- 2 x NAD(+) [NAD(1−)]: CHEBI:57540; formula C21H26N7O14P2, charge -1; SMILES NC(=O)c1ccc[n+]([C@@H]2O[C@H](COP(=O)([O-])OP(=O)([O-])OC[C@H]3O[C@@H](n4cnc5c(N)ncnc54)[C@H](O)[C@@H]3O)[C@@H](O)[C@H]2O)c1
Reaction SMILES (left to right): CC1=C([N+](=O)[O-])C=C([N+](=O)[O-])C=C1[N+](=O)[O-].NC(=O)C1=CN([C@@H]2O[C@H](COP(=O)([O-])OP(=O)([O-])OC[C@H]3O[C@@H](N4C=NC5=C4N=CN=C5N)[C@H](O)[C@@H]3O)[C@@H](O)[C@H]2O)C=CC1.NC(=O)C1=CN([C@@H]2O[C@H](COP(=O)([O-])OP(=O)([O-])OC[C@H]3O[C@@H](N4C=NC5=C4N=CN=C5N)[C@H](O)[C@@H]3O)[C@@H](O)[C@H]2O)C=CC1.[H+].[H+]>>CC1=C([N+](=O)[O-])C=C(NO)C=C1[N+](=O)[O-].NC(=O)C1=CC=C[N+]([C@@H]2O[C@H](COP(=O)([O-])OP(=O)([O-])OC[C@H]3O[C@@H](N4C=NC5=C4N=CN=C5N)[C@H](O)[C@@H]3O)[C@@H](O)[C@H]2O)=C1.NC(=O)C1=CC=C[N+]([C@@H]2O[C@H](COP(=O)([O-])OP(=O)([O-])OC[C@H]3O[C@@H](N4C=NC5=C4N=CN=C5N)[C@H](O)[C@@H]3O)[C@@H](O)[C@H]2O)=C1.[H]O[H]
Status: approved, chemically balanced.
Cross-references: KEGG R08017

Enzymes curated in Swiss-Prot (1 proteins, 1 organisms):
- Aliivibrio fischeri (Vibrio fischeri): Major NAD(P)H-flavin oxidoreductase (P46072; experimental; PMID:11916686)

Literature: PMID:18246725, PMID:11916686
